Organism: Homo sapiens

Regulation collected from pathway and interaction resources:
- B2M (Beta-2-microglobulin) acts on [this gene product] [CellTalkDB, Fantom5, HINT, HPRD, Ramilowski2015, connectomeDB2020, iTALK; PMID 11169396, 20483783, 28636952, 33961781]
- LILRB1 (Leukocyte immunoglobulin-like receptor subfamily B member 1) acts on [this gene product] [CellPhoneDB, HINT, HPRD, SPIKE; PMID 11169396, 28636952, 16189514]
- KIR3DS1 (Killer cell immunoglobulin-like receptor 3DS1) acts on [this gene product] [HINT, IntAct, connectomeDB2020; PMID 27455421, 27649529]
- LILRB2 (Leukocyte immunoglobulin-like receptor subfamily B member 2) acts on [this gene product] [CellPhoneDB, HINT, HPRD; PMID 11169396, 24018270]
- CALR (Calreticulin) acts on [this gene product] [CellTalkDB, Fantom5, STRING, iTALK; PMID 32196115]
- NFKB1 (Nuclear factor NF-kappa-B p105 subunit) induces transcription of [this gene product] [RegNetwork, TRED, TRRUST, DoRothEA confidence A; PMID 11137213, 9725221]
- CIITA (MHC class II transactivator) induces transcription of [this gene product] [SIGNOR, TRRUST; PMID 11137213]
- HIVEP2 (Transcription factor HIVEP2) induces transcription of [this gene product] [TRRUST, DoRothEA confidence D; PMID 1409593]
- MYC (Myc proto-oncogene protein) induces transcription of [this gene product] [RegNetwork, SIGNOR, TRED, TRRUST, DoRothEA confidence A; PMID 8206526]
- MYCN (N-myc proto-oncogene protein) induces transcription of [this gene product] [TRRUST, DoRothEA confidence D; PMID 8895520]
- RELA (Transcription factor p65) induces transcription of [this gene product] [TRRUST, DoRothEA confidence D; PMID 11137213]
- RFX5 (DNA-binding protein RFX5) induces transcription of [this gene product] [ENCODE-proximal, HTRI, HTRIdb, DoRothEA confidence D; PMID 14678199]
- Binding partners, no direction known: HLA-E [HINT, IntAct; PMID 20483783, 33961781]; [this gene product] [HINT, HPRD; PMID 28636952, 11169396]; TAP1 [HPRD, SPIKE; PMID 11169396, 16189514]

Intercellular roles and location: adhesion, cell adhesion, cell surface, cell surface ligand, ecm, extracellular, intracellular, ligand, plasma membrane, plasma membrane transmembrane, transmembrane

Target: HLA-F
Identifier: P30511
Protein name: HLA class I histocompatibility antigen, alpha chain F